KEGG_PEROXISOME
Arabidopsis thaliana, PlantGSEA

Peroxisome

Collection: other

Genes (48):
- ACX1 (acyl-CoA oxidase 1)
- AT5G17380 (Thiamine pyrophosphate dependent pyruvate decarboxylase family protein)
- ACX3 (acyl-CoA oxidase 3)
- PEX1 (peroxisome 1)
- AAE15 (acyl-activating enzyme 15)
- LACS3 (AMP-dependent synthetase and ligase family protein)
- CSD3 (copper/zinc superoxide dismutase 3)
- PEX10 (peroxin 10)
- AT4G11030 (AMP-dependent synthetase and ligase family protein)
- LACS4 (AMP-dependent synthetase and ligase family protein)
- MK (mevalonate kinase)
- PEX3-1 (peroxin 3-1)
- PEX5 (peroxin 5)
- AT5G19750 (Peroxisomal membrane 22 kDa (Mpv17/PMP22) family protein)
- CAT3 (catalase 3)
- PEX19-2 (peroxin 19-2)
- PEX12 (peroxin-12)
- CSD1 (copper/zinc superoxide dismutase 1)
- ACX6 (acyl-CoA oxidase 6)
- CAT1 (catalase 1)
- PXN (Mitochondrial substrate carrier family protein)
- LACS9 (long chain acyl-CoA synthetase 9)
- MSD1 (manganese superoxide dismutase 1)
- AT5G14590 (Isocitrate/isopropylmalate dehydrogenase family protein)
- PKT4 (peroxisomal 3-ketoacyl-CoA thiolase 4)
- LACS2 (long-chain acyl-CoA synthetase 2)
- AT2G14860 (Peroxisomal membrane 22 kDa (Mpv17/PMP22) family protein)
- ACX5 (acyl-CoA oxidase 5)
- ACX4 (acyl-CoA oxidase 4)
- AT2G26800 (Aldolase superfamily protein)
- PEX7 (peroxin 7)
- SSE1 (shrunken seed protein (SSE1))
- LACS7 (long-chain acyl-CoA synthetase 7)
- cICDH (cytosolic NADP+-dependent isocitrate dehydrogenase)
- IBR1 (indole-3-butyric acid response 1)
- CSD2 (copper/zinc superoxide dismutase 2)
- CAT2 (cationic amino acid transporter 2)
- GOX2 (Aldolase-type TIM barrel family protein)
- AT3G56350 (Iron/manganese superoxide dismutase family protein)
- PEX14 (peroxin 14)
- XDH1 (xanthine dehydrogenase 1)
- SDRB (short-chain dehydrogenase-reductase B)
- LACS6 (long-chain acyl-CoA synthetase 6)
- ACX2 (acyl-CoA oxidase 2)
- PEX6 (peroxin 6)
- TED3 (Pex2/Pex12 N-terminal domain-containing protein / zinc finger (C3HC4-type RING finger) family protein)
- ICDH (isocitrate dehydrogenase)
- GOX3 (Aldolase-type TIM barrel family protein)
